sarpogrelate
organism not stated, Comparative Toxicogenomics Database, MeSH C064294

Interactions in context:
- sarpogrelate inhibits the reaction [CCL2 protein results in increased activity of Serotonin] (PMID 11455205)
- sarpogrelate binds to and affects the activity of HTR2A protein (PMID 26824242)
- sarpogrelate binds to and results in decreased activity of HTR2A protein (PMID 11076827, 11455205, 16157345)

Effects on cell and tissue processes:
- sarpogrelate inhibits the reaction [Serotonin results in increased positive regulation of platelet aggregation], in Blood Platelets (PMID 24107419)
- sarpogrelate inhibits the reaction [CCL2 protein promotes the reaction [Serotonin results in increased positive regulation of vascular associated smooth muscle cell proliferation]], in Myocytes, Smooth Muscle, Cells, Cultured (PMID 11455205)
- sarpogrelate metabolite inhibits the reaction [CCL2 protein promotes the reaction [Serotonin results in increased positive regulation of vascular associated smooth muscle cell proliferation]], in Myocytes, Smooth Muscle, Cells, Cultured (PMID 11455205)
